Organism: Mus musculus

Receptors in cell-cell communication lists:
1. Bdkrb1 (B1 bradykinin receptor): listed by Baccin 2020, CellChatDB v2, LIANA mouse consensus; BRADYKININ signalling; secreted signaling; KEGG: mmu04080; secreted ligand; curators' verdict: not expressed; PMID 8063797, 9111052, 10422787, 9313952
2. Bdkrb2 (B2 bradykinin receptor): listed by Baccin 2020, CellChatDB v2, LIANA mouse consensus; BRADYKININ signalling; secreted signaling; KEGG: mmu04080; secreted ligand; curators' verdict: not expressed; PMID 8063797, 8302267, 9203620
3. Cd93 (Complement component C1q receptor): listed by Baccin 2020, LIANA mouse consensus; secreted ligand; curators' verdict: correct; PMID 12213329, 8710908
4. Gp1ba (Platelet glycoprotein Ib alpha chain): listed by Baccin 2020, LIANA mouse consensus; secreted ligand; curators' verdict: not expressed; PMID 9269768
5. Gpr135 (G protein-coupled receptor 135): listed by Baccin 2020, LIANA mouse consensus; secreted ligand; curators' verdict: not expressed; PMID 14530218, 1374385
6. Plaur (Urokinase plasminogen activator surface receptor): listed by Baccin 2020, LIANA mouse consensus; secreted ligand; curators' verdict: irrelevant; PMID 14764580
7. Rxfp4 (Relaxin-3 receptor 2): listed by Baccin 2020, LIANA mouse consensus; secreted ligand; curators' verdict: not expressed; PMID 14530218
8. Adra2a (Alpha-2A adrenergic receptor): listed by LIANA mouse consensus
9. Grm7 (Metabotropic glutamate receptor 7): listed by LIANA mouse consensus
10. Itgam (Integrin alpha-M): listed by LIANA mouse consensus
11. Itgb2 (Integrin beta-2): listed by LIANA mouse consensus
12. Mtnr1a (Melatonin receptor type 1A): listed by LIANA mouse consensus
13. Sdc2 (Syndecan-2): listed by LIANA mouse consensus

Ligand: Kng2